ath-miR408-3p
Arabidopsis thaliana, miRTarBase

Repressed targets (5):
- LAC13, laccase 13: Northern blot (Functional MTI (Weak)), PMID 18408011
- LAC12, laccase 12: Northern blot (Functional MTI (Weak)), PMID 18408011
- LAC3, laccase 3: Northern blot (Functional MTI (Weak)), PMID 18408011
- ARPN, plantacyanin: Northern blot (Functional MTI (Weak)), PMID 18408011
- AT2G47020, Peptide chain release factor 1: qRT-PCR (Functional MTI (Weak)), PMID 21265889
